The CanOE Strategy: Integrating Genomic and Metabolic Contexts across Multiple Prokaryote Genomes to Find Candidate Genes for Orphan Enzymes
The CanOE Strategy: Integrating Genomic and Metabolic Contexts across Multiple Prokaryote Genomes to Find Candidate Genes for Orphan Enzymes. Adam Alexander Thil Smith, et al. PLoS Comput Biol. 2012 May;8(5):e1002540. PMC3364942, Figure 1

One genomic metabolon containing a) 6 genes represented by arrows (gA–gF) of which two are gaps (gB and gE); and b) 5 reactions represented by rectangles (r1–r5) of which one gap (r4). Sequential genes are joined. Reactions are joined together by shared main compounds, i.e. compounds relevant to at least one biological pathway, represented here as deep blue circles. Gene annotations are materialized by Known gene-reaction association edges, in green. Potential gene-reaction associations are proposed between gene and reaction gaps, in dotted pink. For each Potential association, a Minimal Path Length (“MPL”) is computed. The MPL is defined here as the minimal number of non-Potential edges that must be walked to join a gene gap to a reaction gap (illustrated in the detail shot). Each Potential association is then weighted by αpotential/MPL, where αpotential is arbitrarily set to 0.1.

Possible Homo sapiens genes, matched automatically to the figure's text: GNB4, GC, GNB2, GNB3, RASA1, GNB5, GNB1
